Organism: Escherichia fergusonii (strain ATCC 35469 / DSM 13698 / CCUG 18766 / IAM 14443 / JCM 21226 / LMG 7866 / NBRC 102419 / NCTC 12128 / CDC 0568-73)

Member: Lipopolysaccharide core heptose(II)-phosphate phosphatase, gene ais (EFER_0917), UniProt B7LM79, EC 3.1.3.-
  Location: Periplasm
  Function: Catalyzes the dephosphorylation of heptose(II) of the outer membrane lipopolysaccharide core.
  Evidence for the pathway: by sequence model

Pathway: lipopolysaccharide metabolism (bacterial outer membrane biogenesis) in Escherichia fergusonii (strain ATCC 35469 / DSM 13698 / CCUG 18766 / IAM 14443 / JCM 21226 / LMG 7866 / NBRC 102419 / NCTC 12128 / CDC 0568-73).
